MNXR180460: Serine Acetyltransferase

Reaction: acetyl-CoA + Chlorplastic Serine = O-acetyl-L-serine + CoA
Not balanced or not checked.
Compounds:
- acetyl-CoA (MNXM1104266; chebi:57288), C23H34N7O17P3S, charge -4, SMILES CC(=O)SCCNC(=O)CCNC(=O)[C@H](O)C(C)(C)COP(=O)([O-])OP(=O)([O-])OC[C@H]1O[C@@H](N2C=NC3=C2N=CN=C3N)[C@H](O)[C@@H]1OP(=O)([O-])[O-]
- Chlorplastic Serine (MNXM499385; seedM:cpd30008)
- O-acetyl-L-serine (MNXM418; chebi:58340), C5H9NO4, charge 0, SMILES CC(=O)OC[C@H]([NH3+])C(=O)[O-]
- CoA (MNXM727276; chebi:57287), C21H32N7O16P3S, charge -4, SMILES CC(C)(COP(=O)([O-])OP(=O)([O-])OC[C@H]1O[C@@H](N2C=NC3=C2N=CN=C3N)[C@H](O)[C@@H]1OP(=O)([O-])[O-])[C@@H](O)C(=O)NCCC(=O)NCCS
EC numbers: 2.3.1.30 (serine O-acetyltransferase)

The same reaction in each source database:
- ModelSEED rxn33958 (Serine Acetyltransferase; JM_Cre_294): Acetyl-CoA + Chlorplastic Serine = CoA + O-Acetyl-L-serine
